SynGO synapse annotation of C1qa
Organism: Mus musculus
Type: Gene Ontology causal activity model
Rationale: Figure 6i-k: "Using cryo-immuno electron microscopy, we found that C1q protein was localized to and near to the surfaces of presynaptic and postsynaptic structures" "Dual-immunogold analysis in the dentate gyrus molecular layer of aged mice. C1q immunoreactivity (12 nm gold particles, arrows) was detected in close proximity to both presynaptic (green) and postsynaptic (brown) elements. In contrast, synaptophysin immunoreactivity (6 nm gold particles, white arrowheads) was detected inside clearly identifiable presynaptic terminals as well as associated with unidentifiable structures, likely reflecting presynaptic terminals". Experimental description: M&M: "Cryo-immunogold electron microscopy experiments were performed based on the Tokuyasu technique (Tokuyasu, 1980). Briefly, mice were perfused" antibody: "Mouse C1q was purified from normal mouse serum (Genetex) as previously described (Li et al., 2008)," "Immunization of rabbits with purified mouse C1q and subsequent cloning of anti-C1q antibody producing hybridoma cells was done by Epitomics. Antibody-producing hybridoma clones were further selected by ELISA screening and individual antibody clones were further selected and characterized by SDS-PAGE and immunohistochemistry."
Gene products: C1qa

Annotated activities:
1. activity of C1qa [PMID 23946404]
   occurs in: extrinsic component of postsynaptic membrane (part of glutamatergic synapse (part of hippocampal formation)) [PMID 23946404]